Pathway figure: IFNG signaling pathway
Paper: Biomarkers for predicting efficacy of PD-1/PD-L1 inhibitors. Ming Yi, et al. Mol Cancer. 2018;17:129. PMC6107958, Fig. 2
Possible Homo sapiens genes, matched automatically to the figure's text: AKT3, JAK3, TYK2, PIK3R6, PIK3CG, JAK1, JAK2, CD274, PIK3CD, PIK3R3, AKT1, PIK3R4, PIK3CA, PIK3R5, IRF1, IFNGR1, PIK3CB, AKT2

Caption: The role of IFN-γ signaling pathway in adaptive immune resistance and immune surveillance. IFN-γ binds to IFN-γ receptor (IFNGR) on the tumor cell membrane and then activates associated Janus kinase (JAK). Subsequent recruitment and phosphorylation of signal transducers and activators of transcription 1 (STAT1) regulate transcription of Interferon Regulatory Factor-1(IRF-1) in nucleus. IRF-1 promotes PD-L1 expression while interferon-stimulated gene (ISG) transcription induced by phosphorylated STAT1 enhances immune response and inhibits tumor proliferation. Phosphoinositide 3-kinase (PI3K)-AKT pathway promotes activation of STAT1. Constant exposure to IFN-γ by anti-PD-1/PD-L1 results in survival selective pressure. Accumulated IFN-γ signaling pathway mutation or epigenetic alteration abrogates CD8+ T cell mediated tumor cytotoxicity
